inward rectifier potassium
Organism: Homo sapiens
Source: Almen2009, functional category of intercellular communication
Parent category: ion channel

Members (14):
KCNJ1, KCNJ10, KCNJ11, KCNJ12, KCNJ13, KCNJ14, KCNJ15, KCNJ2, KCNJ3, KCNJ4, KCNJ5, KCNJ6, KCNJ8, KCNJ9